MIR1281 (Homo sapiens): relations recorded in Comparative Toxicogenomics Database

MIR1281 is affected by Silver [PMID 24974767]; chromium(6+) [PMID 35101437].